Pathway figure: Promising immune checkpoint LAG-3: from tumor microenvironment to cancer immunotherapy
Paper: The promising immune checkpoint LAG-3: from tumor microenvironment to cancer immunotherapy. Long Long, et al. Genes Cancer. 2018 May;9(5-6):176-189. PMC6305110, F1
Candidate Homo sapiens genes, from OCR of the figure and alias matching: APCS, CD86, CD80, LAG3, HHLA2

Caption: In the TME, APCs present tumor antigens to naïve T cells and induce T-cell activation. The MHC and TCR signaling pathway provide the first signal for T-cell activation, while co-inhibitory immune checkpoints collaborate to suppress T-cell activation in the TME. Immune checkpoints are presented on T cells. Ligands are expressed on APCs, tumor cells and other stromal cells, such as CAFs and MDSCs. Abbreviations: TME = tumor microenvironment; APCs = antigen presenting cells; MDSCs = myeloid-derived suppressor cells; CAFs = cancer-associated fibroblasts; MHC = major histocompatibility complex; TCR = T-cell receptor; PD-1 = programmed death 1; PD-L1 = programmed cell death ligand-1; PD-L2 = programmed cell death ligand-2; LAG-3 = lymphocyte activation gene-3; CTLA-4 = cytotoxic T-lymphocyte antigen-4; VISTA = V-domain immunoglobulin-containing suppressor of T-cell activation; HHLA2 = human endogenous retrovirus-H long terminal repeat-associating protein 2; TIM-3 = T cell immunoglobulin and mucin domain 3; Gal-9 = Galectin-9; MDSCs = myeloid-derived suppressor cells
